mupirocin biosynthesis (MetaCyc pathway; reactions matched in BKMS-react)

1. malonyl-CoA + an [acyl-carrier protein] = CoA + a malonyl-[acyl-carrier protein]
   enzyme:  (EC 2.3.1); [acyl-carrier-protein] S-malonyltransferase (EC 2.3.1.39) [Homo sapiens MCAT, FASN; Mus musculus Mcat, Fasn; Saccharomyces cerevisiae S288C MCT1, FAS1; Escherichia coli K-12 fabD; Bacillus subtilis subsp. subtilis str. 168 fabD, pksC, pksE]; fatty-acid synthase system (EC 2.3.1.85) [Homo sapiens FASN; Mus musculus Fasn]; fatty-acyl-CoA synthase system (EC 2.3.1.86) [Saccharomyces cerevisiae S288C FAS1, FAS2]
   note: natural substrates
   ids: KEGG R01626; MetaCyc MALONYL-COA-ACP-TRANSACYL-RXN; SABIO-RK 1767; BRENDA BR44039
2. S-adenosyl-L-methionine + soluble holo-[acyl-carrier protein] + acetyl-[acp] + malonyl-[acp] + NADPH + H+ = (3S,4R,6E,8R,9S)-3,9-dihydroxy-4,8-dimethyldec-6-enoyl-[acp] + CO2 + S-adenosyl-L-homocysteine + NADP+ + H2O + soluble [acyl-carrier protein]
   enzyme:  (EC 2.3.1.M60)
   note: natural substrates, generic, protein
   ids: MetaCyc RXN-19848
3. (5S,6S,7R,8R,10E,12R,13S)-5,6,7,13-tetrahydroxy-8,12-dimethyl-3-oxotetradec-10-enoyl-[acp] + acetyl-[acp] + H2O = (5S,6S,7R,8R,10E,12R,13S)-3-(carboxymethyl)-3,5,6,7,13-pentahydroxy-8,12-dimethyltetradec-10-enoyl-[acp] + soluble [acyl-carrier protein] + H+
   enzyme:  (EC 2.3.1.M62)
   note: natural substrates, generic, protein
   ids: MetaCyc RXN-19850
4. (3S,4R,6E,8R,9S)-3,9-dihydroxy-4,8-dimethyldec-6-enoyl-[acp] + malonyl-[acp] + NADPH + H+ = (5R,7S,8R,10E,12R,13S)-5,7,13-trihydroxy-8,12-dimethyl-3-oxotetradec-10-enoyl-[acp] + CO2 + soluble [acyl-carrier protein] + NADP+
   enzyme:  (EC 2.3.1.M61)
   note: natural substrates, generic, protein
   ids: MetaCyc RXN-19849
5. 3-hydroxypropanoyl-[acp] + malonyl-[acp] + NADPH + H+ = 9-hydroxynonanoyl-[acp] + CO2 + soluble [acyl-carrier protein] + NADP+ + H2O
   enzyme:  (EC 2.3.1.M63)
   note: natural substrates, generic, protein
   ids: MetaCyc RXN-19853
6. (5R,7S,8R,10E,12R,13S)-5,7,13-trihydroxy-8,12-dimethyl-3-oxotetradec-10-enoyl-[acp] + dioxygen + NADPH + H+ = (5S,6S,7R,8R,10E,12R,13S)-5,6,7,13-tetrahydroxy-8,12-dimethyl-3-oxotetradec-10-enoyl-[acp] + H2O + NADP+
   enzyme:  (EC 1.14.13.M68)
   note: natural substrates
   ids: MetaCyc RXN-19857
7. (2E,5S,6S,7R,8R,10E,12R,13S)-5,6,7,13-tetrahydroxy-3,8,12-trimethyltetradeca-2,10-dienoyl-[acp] + dioxygen + NADPH + H+ = (2E,5S,6S,7R,8R)-5,6,7-trihydroxy-9-{3-[(2S,3S)-3-hydroxybutan-2-yl]oxiran-2-yl}-3,8-dimethylnon-2-enoyl-[acp] + H2O + NADP+
   enzyme:  (EC 1.14.13.M69)
   note: natural substrates
   ids: MetaCyc RXN-19858
8. (2E,5S,6S,7R,8R)-5,6,7-trihydroxy-9-{3-[(2S,3S)-3-hydroxybutan-2-yl]oxiran-2-yl}-3,8-dimethylnon-2-enoyl-[acp] + dioxygen = (2E)-3-methyl-4-[(2S,3R,4S,5R)-3,4,5-trihydroxy-5-({3-[(2S,3S)-3-hydroxybutan-2-yl]oxiran-2-yl}methyl)oxan-2-yl]but-2-enoyl-[acp] + H2O
   enzyme:  (EC 1.13.12.M4)
   note: natural substrates
   ids: MetaCyc RXN-19859
9. pseudomonate B-[mAcpE] + dioxygen + reduced ferredoxin [iron-sulfur] cluster + H+ = mupirocin P-[acp] + H2O + oxidized ferredoxin [iron-sulfur] cluster
   enzyme:  (EC 1.14.15.M8)
   note: natural substrates, generic, protein
   ids: MetaCyc RXN-19863
10. (2E,5S,6S,7R,8R,10E,12R,13S)-5,6,7,13-tetrahydroxy-3,8,12-trimethyltetradeca-2,10-dienoyl-[acp] + dioxygen = (2E)-3-methyl-4-[(2S,3R,4S,5R)-3,4,5-trihydroxy-5-[(2E,4R,5S)-5-hydroxy-4-methylhex-2-en-1-yl]oxan-2-yl]but-2-enoyl-[acp] + H2O
   enzyme:  (EC 1.13.12.M4)
   note: natural substrates
   ids: MetaCyc RXN-19865
11. deoxypseudomonate B-[mAcpE] + dioxygen + reduced ferredoxin [iron-sulfur] cluster + H+ = deoxymupirocin P-[acp] + H2O + oxidized ferredoxin [iron-sulfur] cluster
   enzyme:  (EC 1.14.15.M8)
   note: natural substrates, generic, protein
   ids: MetaCyc RXN-19867
12. pseudomonate A + NADP+ = mupirocin F1 + NADPH + H+
   enzyme:  (EC 1.1.1.M51)
   note: natural substrates
   ids: MetaCyc RXN-19861
13. pseudomonate C + NADP+ = deoxymupirocin F + NADPH + H+
   enzyme:  (EC 1.1.1.M51)
   note: natural substrates
   ids: MetaCyc RXN-19871
14. a malonyl-[acyl-carrier protein] = an acetyl-[acyl-carrier protein] + CO2
   enzyme: beta-ketoacyl-[acyl-carrier-protein] synthase I (EC 2.3.1.41) [Homo sapiens FASN, OXSM; Mus musculus Fasn, Oxsm; Saccharomyces cerevisiae S288C CEM1, FAS2; Escherichia coli K-12 fabB; Arabidopsis thaliana KAS1, KAS2, KAS]; malonyl-S-ACP decarboxylase (EC 4.1.1.87) [Bacillus subtilis subsp. subtilis str. 168 pksF];  (EC 4.1.1.M15)
   note: natural substrates
   ids: MetaCyc MALONYL-ACPDECARBOX-RXN; BRENDA BR48970
15. ATP + pseudomonate B + soluble [acyl-carrier protein] = AMP + diphosphate + pseudomonate B-[mAcpE]
   enzyme:  (EC 6.3.2.M13)
   note: natural substrates, generic, protein
   ids: MetaCyc RXN-19872
16. ATP + deoxypseudomonate B + soluble [acyl-carrier protein] = AMP + diphosphate + deoxypseudomonate B-[mAcpE]
   enzyme:  (EC 6.3.2.M13)
   note: natural substrates, generic, protein
   ids: MetaCyc RXN-19873
17. (5S,6S,7R,8R,10E,12R,13S)-3-(carboxymethyl)-3,5,6,7,13-pentahydroxy-8,12-dimethyltetradec-10-enoyl-[acp] = (2Z,5S,6S,7R,8R,10E,12R,13S)-3-(carboxymethyl)-5,6,7,13-tetrahydroxy-8,12-dimethyltetradeca-2,10-dienoyl-[acp] + H2O
   enzyme:  (EC 4.2.1.M23)
   note: natural substrates
   ids: MetaCyc RXN-19851
18. (2E)-3-methyl-4-[(2S,3R,4S,5R)-3,4,5-trihydroxy-5-({3-[(2S,3S)-3-hydroxybutan-2-yl]oxiran-2-yl}methyl)oxan-2-yl]but-2-enoyl-[acp] + 9-hydroxynonanoyl-[acp] + H2O = pseudomonate B + soluble [acyl-carrier protein] + H+
   enzyme:  (EC 2.3.1.M63)
   note: natural substrates, generic, protein
   ids: MetaCyc RXN-19860
19. (2E)-3-methyl-4-[(2S,3R,4S,5R)-3,4,5-trihydroxy-5-[(2E,4R,5S)-5-hydroxy-4-methylhex-2-en-1-yl]oxan-2-yl]but-2-enoyl-[acp] + 9-hydroxynonanoyl-[acp] + H2O = deoxypseudomonate B + soluble [acyl-carrier protein] + H+
   enzyme:  (EC 2.3.1.M63)
   note: natural substrates, generic, protein
   ids: MetaCyc RXN-19866
20. mupirocin P-[acp] + H2O = mupirocin P + soluble [acyl-carrier protein] + H+
   enzyme:  (EC 3.1.2.M5)
   note: natural substrates, generic, protein
   ids: MetaCyc RXN-19864
21. deoxymupirocin P-[acp] + H2O = deoxymupirocin P + soluble [acyl-carrier protein] + H+
   enzyme:  (EC 3.1.2.M5)
   note: natural substrates, generic, protein
   ids: MetaCyc RXN-19869
22. mupirocin F1 + NADP+ = mupirocin C1 + NADPH + H+
   enzyme:  (EC 1.1.1.M50)
   note: natural substrates
   ids: MetaCyc RXN-19874
23. deoxymupirocin F + NADP+ = deoxymupirocin C + NADPH + H+
   enzyme:  (EC 1.1.1.M50)
   note: natural substrates
   ids: MetaCyc RXN-19870
24. (2Z,5S,6S,7R,8R,10E,12R,13S)-3-(carboxymethyl)-5,6,7,13-tetrahydroxy-8,12-dimethyltetradeca-2,10-dienoyl-[acp] + H+ = (2E,5S,6S,7R,8R,10E,12R,13S)-5,6,7,13-tetrahydroxy-3,8,12-trimethyltetradeca-2,10-dienoyl-[acp] + CO2
   enzyme:  (EC 4.1.1.M16)
   note: natural substrates
   ids: MetaCyc RXN-19852
25. mupirocin P = mupirocin C1 + H2O
   enzyme:  (EC 4.2.1.M24)
   note: natural substrates
   ids: MetaCyc RXN-19862
26. deoxymupirocin P = deoxymupirocin C + H2O
   enzyme:  (EC 4.2.1.M24)
   note: natural substrates
   ids: MetaCyc RXN-19875
Gene names in square brackets are Swiss-Prot proteins with that EC number.